Organism: Homo sapiens

Complexes listed under this subunit:
- [this subunit] x2 [PDB; PDB:2a8l, PDB:2a8i, PDB:6vin, PDB:2a8m, PDB:6ugk, PDB:2a8j]

Subunit: TASP1